CRKL (Homo sapiens): relations recorded in Comparative Toxicogenomics Database
Gene-to-gene relations here were derived automatically, often by joining two papers through a shared chemical. They need not mean that one gene acts on the other.

CRKL has its expression controlled by ESR2 [PMID 20404318]; FGF2 [PMID 37664457].
CRKL has its state changed by ABL1 [PMID 9053848, 9710592, 10608804, 15039284, 15256422, 15268851 and 22 more]; BCR [PMID 19366808]; HGF [PMID 22683780]; OGA.
CRKL is affected by 1-chloro-2,4-dinitrobenzene; 17beta-estradiol [PMID 14699072, 19167446, 20404318, 23557687]; 2-palmitoylglycerol [PMID 37199045]; 3-methylcholanthrene [PMID 20348232]; 4,4'-sulfonyldiphenol [PMID 34186270]; ATP [PMID 19366808]; Arsenic Trioxide [PMID 23883479]; Bisphenol B [PMID 34186270]; Copper [PMID 30911355]; Dasatinib [PMID 17020995, 19100678, 19878872]; FR900359 [PMID 37730182]; acrolein [PMID 32845096]; alvocidib [PMID 15039284]; benzo[a]pyrene [PMID 30157460]; bisphenol A [PMID 33221593, 33670352, 37567409]; bortezomib [PMID 15039284]; cadmium dichloride [PMID 26472689]; chelator [PMID 30911355]; chloropicrin [PMID 26352163]; cinnamaldehyde [PMID 21729535]; crocidolite asbestos [PMID 17331233]; deguelin [PMID 33512557]; doxorubicin [PMID 29803840]; enzyme inhibitor [PMID 23301498]; imatinib methanesulfonate [PMID 17432977, 19366808, 19878872, 26008977].
CRKL is affected by ivermectin [PMID 32959892]; methyl methanesulfonate [PMID 23649840]; microcystin RR [PMID 19111056]; nickel atom [PMID 14575637]; nilotinib [PMID 19878872, 23883479]; ozone [PMID 32845096]; ponatinib [PMID 19878872, 25304212]; rigosertib [PMID 26008977]; rotenone [PMID 33512557]; sorafenib [PMID 19366808]; trichostatin A [PMID 14575637]; vorinostat [PMID 17020995].
CRKL is in a complex with AHR.